The DUF3302 or Pfam11742 (YibI) Family (TC 9.B.32)
==================================================

Transporter Classification Database family. Class 9: Incompletely Characterized Transport Systems; subclass 9.B: Putative transport proteins.

The proteins of the DUF3302 family have two N-terminal TMSs followed by a ~50aa C-terminal hydrophilic region. The topology of YihI is established (Daley et al., 2005). These proteins have a well conserved GLPGR motif that may be involved in ATP/GTP binding or hydrolysis.